Organism: Mus musculus
Source: TRRUST v2
Content: regulatory links found by sentence-based text mining and checked by hand

Activated targets (5):
- Trp53 (transformation related protein 53): PMID 24621507
- Pax6 (paired box 6): PMID 22766506
- Col2a1 (collagen, type II, alpha 1): PMID 18390577
- Sox9 (SRY (sex determining region Y)-box 9): PMID 18390577
- Nppa (natriuretic peptide type A): PMID 16597624

Repressed targets (1):
- Tpt1 (tumor protein, translationally-controlled 1): PMID 18499675

Transcription factor: Kat5 (K(lysine) acetyltransferase 5)
